Fuentealb2016 - Genome-scale metabolic reconstruction (iPF215) of Piscirickettsia salmonis LF-89 (BioModels MODEL1610250000): biosintesis gln
Organism: Piscirickettsia salmonis
1 reaction and 1 gene.

- NH3 (cpd00013_c0_c) + L-Glutamate (cpd00023_c0_c) + ATP → H+ (cpd00067_c0_c) + L-Glutamine + ADP (cpd00008_c0_c) + Phosphate (cpd00009_c0_c) in the cytoplasm. L-Glutamate:ammonia ligase (ADP-forming) (EC 6.3.1.2), encoded by 0000000.0.peg.1494.